GLI2 (GLI family zinc finger 2)
Signalling relations curated in SPIKE. Organism: Homo sapiens.

- Upstream: DYRK2 inhibits (-) GLI2 by phosphorylation. Gli2 and Gli3 can be also phosphorylated by Dyrk2, a kinase inducing their proteasome-dependent degradation. [Varjosalo 2008, PMID 18794343]
- Upstream: BTRC inhibits (-) GLI2 by proteolytic processing [Pan 2006, PMID 16611981]
- Upstream: HDAC1 activates (+) GLI2 by deacetylation [Canettieri 2010, PMID 20081843]
- Upstream: STK36 activates (+) GLI2 by physical interaction [Murone 2000, PMID 10806483]
- Upstream: PIAS1 activates (+) GLI2 by sumoylation [Cox 2010, PMID 20711444]
- Downstream: GLI2 activates (+) GLI1 by transcription regulation [Po 2010, PMID 20581804] [Ruiz i Altaba 2007, PMID 17845852]
- Downstream: GLI2 activates (+) NANOG by transcription regulation [Po 2010, PMID 20581804]
- Interacts with: STK36 [PMID 10806483]; TP53BP2 (IP) [PMID 16713569]; ZIC2 [PMID 11238441]; ZIC1 [PMID 11238441]; HSPG2 (IP) [PMID 16713569]; UBA1 (IP) [PMID 16713569]; SUFU [PMID 10564661]; LAMB1 (IP) [PMID 16713569]; KPNA3 (IP) [PMID 16713569]